Reaction: diphosphate + firefly oxyluciferin + CO2 + hn + AMP = firefly D-luciferin + ATP + O2
Not balanced or not checked.

The same reaction in each source database:
- KEGG: Photinus luciferin + Oxygen + ATP <=> Oxidized Photinus luciferin + hn + AMP + Diphosphate + CO2
- ModelSEED: ATP + O2 + Photinus luciferin = CO2 + PPi + AMP + 2 H+ + Oxidized Photinus luciferin + hn

Names: photinus-luciferin:oxygen 4-oxidoreductase(decarboxylating,ATP-hydrolysing); Photinus-luciferin:oxygen 4-oxidoreductase(decarboxylating,ATP-hydrolysing); 4-oxidoreductase(decarboxylating,ATP-hydrolysing); Photinus luciferin 4-monooxygenase (adenosine triphosphate-hydrolyzing); Photinus pyralis luciferase; Photinus-luciferin 4-monooxygenase (ATP-hydrolysing); Photinus-luciferin:oxygen; Photinus-luciferin:oxygen 4-oxidoreductase (decarboxylating, ATP-hydrolysing); R04036; firefly luciferase; firefly luciferin luciferase; luciferase (firefly luciferin)
EC numbers: 1.13.12.7 (firefly luciferase)
Source identifiers: KEGG R04036, ModelSEED rxn06563
MetaNetX MNXR148523
